A human disease entry

## Genes
FGF3 (fibroblast growth factor 3)

This disease is Congenital deafness with inner ear agenesis, microtia, and microdontia.
KEGG disease H02286
Also called: Deafness with labyrinthine aplasia, microtia, and microdontia (LAMM)
Category: Congenital malformation

Deafness with labyrinthine aplasia, microtia, and microdontia (LAMM) is a new, rare, autosomal recessive deafness syndrome. This syndrome has been linked to mutations in the FGF3 gene. Fibroblast growth factor (FGF) signals are required for expression of otic placode genes and for otic placode induction and vesicle formation.

## Classification
Human diseases in ICD-11 classification > 20 Developmental anomalies > Multiple developmental anomalies or syndromes > LD2H  Syndromic genetic deafness

## Cross-references
ICD-11: LD2H.Y
MeSH: C565195
OMIM: 610706

## References
Alsmadi O et al. Syndromic congenital sensorineural deafness, microtia and microdontia resulting from a novel homoallelic mutation in fibroblast growth factor 3 (FGF3). Eur J Hum Genet 17:14-21 (2009) doi:10.1038/ejhg.2008.141
Sensi A et al. LAMM syndrome with middle ear dysplasia associated with compound heterozygosity for FGF3 mutations. Am J Med Genet A 155A:1096-101 (2011) doi:10.1002/ajmg.a.33962
